Caption: Binding of FX to Adv5 increases infection of hepatocytes and enhances activation of macrophages. Adv5 without FX bound is recognized by immunoglobulin M (IgM) and complement and inactivated. This form of virus has a low infectivity and mildly activates the innate immune system by binding to integrins on liver macrophages. Binding of FX to Adv5 enhances infection of liver hepatocytes by increasing the binding of virus to the cells. In addition, Adv5 coated with FX induces a more robust innate immune response in macrophages by activating the TLR4-NF-κB pathway. KC, CXCL1. Professional illustration by Debra T. Dartez.
Paper: Multiple roles of the coagulation protease cascade during virus infection. Silvio Antoniak, et al. Blood. 2014 Apr 24;123(17):2605-2613. PMC3999750, Figure 2
Pathway figure: Binding of FX to Adv5 increases infection of hepatocytes and enhances activation of macrophages
